Regulated entity: CEP290
Type: protein
Organism: Homo sapiens
Identifier: O15078
Protein name: Centrosomal protein of 290 kDa

Curated causal relations that act on it:
- CNTRL (Centriolin) down-regulates the activity of CEP290 by binding.
  Evidence (PMID 18694559; Homo sapiens): CEP290 cooperates with Rab8a to promote ciliogenesis and this function is antagonized by CP110. CP110 in this complex is to keep CEP290 inactive in growing cells until cells are ready to undergo ciliogenesis as they transit into the quiescent state